Data on one enzyme class from the literature (BRENDA)
Reaction: 3-methyl-1,3-dihydroindol-2-one + NADP+ = 3-methylene-1,3-dihydro-2H-indol-2-one + NADPH + H+
Substrates and products in Pisum sativum: 3-methyleneoxindole + NADPH -> 3-methyloxindole + NADP+ [Moyed 1967a]; 3-methyleneoxindole + NADPH => 3-methyloxindole + NADP+ [Moyed 1967b]; menadione + NADPH -> ? (low activity) [Moyed 1967b]
Cofactors in Pisum sativum: NADH (10% of activity with NADPH) [Moyed 1967b]; NADPH [Moyed 1967b]
Inhibitors (-) in Pisum sativum: 1-Naphthaleneacetic acid (competitive, reductase B) [Moyed 1967a]; 2,4-Dichlorophenoxyacetic acid (competitive, reductase A, pH-depndent) [Moyed 1967a]; 1-Naphthaleneacetic acid [Moyed 1967b]; 2,4-Dichlorophenoxyacetic acid [Moyed 1967b]; indole-3-acetic acid [Moyed 1967b]; Indole-3-aldehyde [Moyed 1967b]
Ki in Pisum sativum: 1.9 mM for Indole-3-aldehyde [Moyed 1967b]; 2.7 mM for indole-3-acetic acid [Moyed 1967b]; 4 mM for 1-naphtaleneacetic acid [Moyed 1967b]; 12 mM for 2,4-Dichlorophenoxyacetic acid [Moyed 1967b]
Specific activity in Pisum sativum: 1.51 µmol/min/mg [Moyed 1967b]
Source tissue in Pisum sativum: fruit (pea flour) [Moyed 1967a, Moyed 1967b]
pH optimum in Pisum sativum: 4.5-6.5 [Moyed 1967b]
pH range in Pisum sativum: 4-7 (50% of maximum activity at pH 4.0 and pH 7.0) [Moyed 1967b]
Stability in Pisum sativum: reductase A is labile [Moyed 1967a]
Storage in Pisum sativum: 4-8°C, at least 1 month [Moyed 1967b]
Purification in Pisum sativum: partial [Moyed 1967a, Moyed 1967b]
Substrates and products in Pterocarpus santalinus: 3-methyleneoxindole + NADPH -> 3-methyloxindole + NADP+ [Bhowmick 1984]
Specific activity in Pterocarpus santalinus: 0.0056, decrease in absorbance at 340 nm/min/mg protein, activity in nodule [Bhowmick 1984]; 0.0096, decrease in absorbance at 340 nm/min/mg protein, activity in root [Bhowmick 1984]; 0.0075, decrease in absorbance at 340 nm/min/mg protein, activity in root [Bhowmick 1984]
Source tissue in Pterocarpus santalinus: root [Bhowmick 1984]; root nodule [Bhowmick 1984]
Substrates and products in Triticum aestivum: 3-methyleneoxindole + NADPH -> 3-methyloxindole + NADP+ [Sinha 1982, Basu 1972]
Cofactors in Triticum aestivum: NADPH [Basu 1972]
Specific activity in Triticum aestivum: 0.03, decrease in absorbance at 340 nm/min/mg protein, activity in 7 days old roots, activity increases from day 1 to day 7 [Sinha 1982]; 0.01, decrease in absorbance at 340 nm/min/mg protein, activity in shoots of 1 to 7 day old seedlings [Sinha 1982]
Source tissue in Triticum aestivum: coleoptile [Sinha 1982]; germ [Basu 1972]
Substrates and products in Crotalaria juncea: 3-methyleneoxindole + NADPH -> 3-methyloxindole + NADP+ [Chattopadhyay 1989]
Specific activity in Crotalaria juncea: 0.0082, decrease in absorbance at 340 nm/min/mg protein, activity in nodules [Chattopadhyay 1989]; 0.019, decrease in absorbance at 340 nm/min/mg protein, activity in root [Chattopadhyay 1989]
Source tissue in Crotalaria juncea: root [Chattopadhyay 1989]; root nodule [Chattopadhyay 1989]
Substrates and products in Dalbergia sissoo: 3-methyleneoxindole + NADPH -> 3-methyloxindole + NADP+ [Chattopadhyay 1989]
Specific activity in Dalbergia sissoo: 0.076, decrease in absorbance at 340 nm/min/mg protein, activity in nodule [Chattopadhyay 1989]; 0.114, decrease in absorbance at 340 nm/min/mg protein, activity in root [Chattopadhyay 1989]
Source tissue in Dalbergia sissoo: root [Chattopadhyay 1989]; root nodule [Chattopadhyay 1989]
Substrates and products in Erythrina variegata: 3-methyleneoxindole + NADPH -> 3-methyloxindole + NADP+ [Bhowmick 1984]
Specific activity in Erythrina variegata: 0.024, decrease in absorbance at 340 nm/min/mg protein, activity in nodule [Bhowmick 1984]; 0.032, decrease in absorbance at 340 nm/min/mg protein, activity in root [Bhowmick 1984]
Source tissue in Erythrina variegata: root [Bhowmick 1984]; root nodule [Bhowmick 1984]
Substrates and products in Sesbania grandiflora: 3-methyleneoxindole + NADPH -> 3-methyloxindole + NADP+ [Bhowmick 1984]
Specific activity in Sesbania grandiflora: 0.012, decrease in absorbance at 340 nm/min/mg protein, activity in nodule [Bhowmick 1984]; 0.017, decrease in absorbance at 340 nm/min/mg protein, activity in root [Bhowmick 1984]
Source tissue in Sesbania grandiflora: root [Bhowmick 1984]; root nodule [Bhowmick 1984]
Substrates and products in Vigna radiata var. radiata: 3-methyleneoxindole + NADPH -> 3-methyloxindole + NADP+ [Dangar 1987]
Specific activity in Vigna radiata var. radiata: approx. 0.18, DELTA absorbance/h/mg protein, activity in mature nodule, activity is lower in young and old nodules [Dangar 1987]
Source tissue in Vigna radiata var. radiata: root nodule (activity depending on age of nodules) [Dangar 1987]
Substrates and products in Avena sativa: 3-methyleneoxindole + NADPH -> 3-methyloxindole + NADP+ [Bhattacharyya 1986]
Specific activity in Avena sativa: 0.14, decrease in absorbance at 340 nm/min/mg protein, activity in coleoptiles [Bhattacharyya 1986]
Source tissue in Avena sativa: coleoptile [Bhattacharyya 1986]
Substrates and products in Lens culinaris: 3-methyleneoxindole + NADPH -> 3-methyloxindole + NADP+ [Dangar 1984]
Specific activity in Lens culinaris: 0.014, DELTA absorbance/min/mg protein, activity in young and mature nodules [Dangar 1984]; 0.034, DELTA absorbance/min/mg protein, activity in roots shows seasonal changes, highest activity in january [Dangar 1984]
Substrates and products in Pongamia pinnata: 3-methyleneoxindole + NADPH -> 3-methyloxindole + NADP+ [Sinha 1981]
Specific activity in Pongamia pinnata: 0.086, decrease in absorbance at 340 nm/min/mg protein, activity in nodule [Sinha 1981]
Source tissue in Pongamia pinnata: root nodule [Sinha 1981]

Enzyme: EC 1.3.1.17: 3-methyleneoxindole reductase.
Class: Oxidoreductases > Acting on the CH-CH group of donors > With NAD+ or NADP+ as acceptor
Synonyms: 3-methyleneoxindole reductase, 3-methyleneoxindole, reductase, 3-methyleneoxindole
Protein in Pisum sativum: pea, at least 3 forms of enzyme [Moyed 1967a]; studied in [Moyed 1967b]
Protein in Pterocarpus santalinus: studied in [Bhowmick 1984]
Protein in Triticum aestivum: wheat [Sinha 1982, Basu 1972]
Protein in Crotalaria juncea: studied in [Chattopadhyay 1989]
Protein in Dalbergia sissoo: studied in [Chattopadhyay 1989]
Protein in Erythrina variegata: studied in [Bhowmick 1984]
Protein in Sesbania grandiflora: studied in [Bhowmick 1984]
Protein in Vigna radiata var. radiata: ROXB. var. mungo [Dangar 1987]
Protein in Avena sativa: oat [Bhattacharyya 1986]
Protein in Lens culinaris: lentil [Dangar 1984]
Protein in Pongamia pinnata: studied in [Sinha 1981]

References:
[Chattopadhyay 1989] Chattopadhyay, K.; Basu, P.S. Studies on root nodules of leguminous plants: the bioproduction of different phytohormones in root nodules of Crotalaria juncea L. and Dalbergia sissoo ROXB and by their rhizobial microsymbiont (1989), Biol. Plant., 31, 168-176.
[Dangar 1987] Dangar, T.K.; Basu, P.S. Studies on plant growth substances, IAA metabolism and nitrogenase activity in root nodules of Phaseolus aureus ROXB. Var. mungo (1987), Biol. Plant., 29, 350-354.
[Bhattacharyya 1986] Bhattacharyya, R.N.; Chattopadhyay, K.K.; Basu, P.S. Auxin activity of 3-hydroxymethyl oxindole and 3-methylene oxindole in oat (1986), Biol. Plant., 28, 219-226.
[Dangar 1984] Dangar, T.K.; Basu, P.S. Seasonal changes and metabolism of plant hormones in root nodules of Lens sp. (1984), Biol. Plant., 26, 253-259.
[Bhowmick 1984] Bhowmick, P.K.; Basu, P.S. Contents of hormones, and indolacetic acid metabolism in root nodules of Erythrina indica LAMK., Sesbania grandiflora PERS., and Pterocarpus santalinus LINN. (1984), Biochem. Physiol. Pflanz., 179, 455-462.
[Sinha 1982] Sinha, B.K.; Ghosh, S.; Basu, P.S. 3-Hydroxymethyl oxindole: its auxin action and metabolism in wheat (1982), Biochem. Physiol. Pflanz., 177, 447-459.
[Sinha 1981] Sinha, B.K.; Basu, P.S. Indole-3-acetic acid and its metabolism in root nodules of Pongamia pinnata (L.) pierre (1981), Biochem. Physiol. Pflanz., 176, 218-227.
[Basu 1972] Basu, P.S.; Tuli, V. Enzymatic dehydration of 3-hydroxymethyloxindole (1972), Plant Physiol., 50, 503-506.
[Moyed 1967a] Moyed, H.S.; Williamson, V. Multiple 3-methyleneoxindole reductases of peas, differential inhibition by synthetic auxins (1967), J. Biol. Chem., 242, 1075-1077.
[Moyed 1967b] Moyed, H.S.; Williamson, V. 3-Methyleneoxindole reductase of peas (1967), Plant Physiol., 42, 510-514.